A KEGG ortholog group

[Functional classification]
- KEGG Orthology (KO) > Brite Hierarchies > Protein families: genetic information processing > Mitochondrial biogenesis
- Mitochondrial biogenesis > Mitochondrial quality control factors > Regulator of mitochondrial biogenesis > Other regulator of mitochondrial biogenesis

The ortholog described above: nuclear control of ATPase protein 2
KEGG ortholog K18158
Symbol: NCA2

[Genes in model organisms]
- Saccharomyces cerevisiae (budding yeast): NCA2
- Arabidopsis thaliana (thale cress): DGS1
- Schizosaccharomyces pombe (fission yeast): nca2
- Oryza sativa japonica (Japanese rice): 9267254, 9271339

[References]
- Camougrand N et al. NCA2, a second nuclear gene required for the control of mitochondrial synthesis of subunits 6 and 8 of ATP synthase in Saccharomyces cerevisiae. J Mol Biol 247:588-96 (1995) PMID:7723016
